Compound: 2-Hydroxy-6-oxo-6-phenylhexa-2,4-dienoate
KEGG compound C01273
Also called: 2,6-Dioxo-6-phenylhexa-3-enoate

## Properties
Formula: C12H10O4
Exact mass: 218.0579
Mol weight: 218.20

## Reactions
2-Hydroxy-6-oxo-6-phenylhexa-2,4-dienoate + H2O <=> Benzoate + 2-Hydroxy-2,4-pentadienoate (R02606, EC 3.7.1.8)
Biphenyl-2,3-diol + Oxygen <=> 2-Hydroxy-6-oxo-6-phenylhexa-2,4-dienoate (R03462, EC 1.13.11.39)
2,6-Dioxo-6-phenylhexanoate + NADP+ <=> 2-Hydroxy-6-oxo-6-phenylhexa-2,4-dienoate + NADPH + H+ (R03463, EC 1.3.1.40)

## Pathways
Dioxin degradation (map00621)
Metabolic pathways (map01100)
Microbial metabolism in diverse environments (map01120)
Degradation of aromatic compounds (map01220)

## Modules
Biphenyl degradation, biphenyl => 2-oxopent-4-enoate + benzoate (M00543)

## Cross-references
PubChem: 4492
ChEBI: 17820
NIKKAJI: J922.501C
